MNXR103533: RE1700

Reaction: 4 superoxide (MNXM1107906) + estra-1,5(10)-diene-3,4,17-trione (MNXM737719) = Estrone-3,4-semiquinone (MNXM167710) + 3 O2 (MNXM735438) + 2 H2O (WATER)
Not balanced or not checked.
Compounds:
- superoxide (MNXM1107906; chebi:18421), O2, charge -1, SMILES [O][O-]
- estra-1,5(10)-diene-3,4,17-trione (MNXM737719; chebi:87263), C18H20O3, charge 0, SMILES C[C@]12CC[C@@H]3C4=C(CC[C@H]3[C@@H]1CCC2=O)C(=O)C(=O)C=C4
- Estrone-3,4-semiquinone (MNXM167710; biggM:CE5255)
- O2 (MNXM735438; chebi:15379), O2, charge 0, SMILES O=O
- H2O (WATER; mnx:WATER), H2O, charge 0, SMILES [H]O[H]

The same reaction in each source database:
- BiGG RE1700C (RE1700): 4 H+ + 4 Superoxide anion + Estrone-3,4-quinone = 2 H2O H2O + 3 O2 O2 + Estrone-3,4-semiquinone
